L-phenylalanine biosynthesis II

Organisms with evidence: Arabidopsis thaliana, Salinispora tropica, Escherichia coli str. K-12 substr. MG1655, Bacillus subtilis, Pseudomonas aeruginosa PAO1
Source: MetaCyc

Identifier: PWY-3462
Pathway class: L-phenylalanine Biosynthesis
Part of: superpathway of L-phenylalanine and L-tyrosine biosynthesis
Expected taxonomic range: Viridiplantae; Bacteria; Fungi
Key reactions: arogenate dehydratase

Reactions in order:
1. chorismate <=> prephenate (EC 5.4.99.5; CHORISMATEMUT-RXN)
   enzyme: chorismate mutase [Arabidopsis thaliana], encoded by AtCM2 (At5g10870); located in cytosol
   enzyme: chorismate mutase [Salinispora tropica], encoded by Strop_3818 (A4XBF0)
   enzyme: chorismate mutase, gene not recorded (protein AroH); inhibited by prephenate
   enzyme: chorismate mutase [Escherichia coli], encoded by tyrA (b2600); inhibited by L-tyrosine, prephenate; located in cytosol
   enzyme: chorismate mutase [Arabidopsis thaliana], encoded by AtCM1 (At3g29200); activated by L-tryptophan (allosteric); inhibited by L-phenylalanine (allosteric), L-tyrosine (allosteric); located in chloroplast
   enzyme: chorismate mutase [Arabidopsis thaliana], encoded by CM3 (At1g69370); activated by L-tryptophan (allosteric); inhibited by L-tyrosine (allosteric), L-phenylalanine (allosteric); located in chloroplast
   enzyme: chorismate mutase [Escherichia coli], encoded by pheA (b2599); inhibited by (S)-2-hydroxyglutarate, prephenate (competitive), citrate (competitive), L-phenylalanine (allosteric), 2,4,6-trinitrobenzene sulfonate; located in cytosol
   enzyme: chorismate mutase [Bacillus subtilis], encoded by aroA
   enzyme: chorismate mutase [Bacillus subtilis], encoded by aroH; located in cytosol
2. prephenate + L-glutamate <=> L-arogenate + 2-oxoglutarate (EC 2.6.1.79; PREPHENATE-TRANSAMINE-RXN)
   enzyme: prephenate aminotransferase, gene not recorded
3. prephenate + L-aspartate <=> L-arogenate + oxaloacetate (EC 2.6.1.78; PREPHENATE-ASP-TRANSAMINE-RXN)
   enzyme: glutamate-prephenate aminotransferase, gene not recorded
   follows step 1
4. H+ + L-arogenate => CO2 + H2O + L-phenylalanine (EC 4.2.1.91; CARBOXYCYCLOHEXADIENYL-DEHYDRATASE-RXN)
   enzyme: arogenate dehydratase, gene not recorded; activated by L-tyrosine; inhibited by L-phenylalanine (competitive)
   enzyme: arogenate dehydratase [Pseudomonas aeruginosa], encoded by pheC (PA3475)
   enzyme: arogenate dehydratase, gene not recorded; activated by L-tyrosine (allosteric); inhibited by Co2+, Zn2+, L-phenylalanine, Cu2+
   enzyme: arogenate dehydratase, gene not recorded; activated by L-tyrosine (allosteric); inhibited by L-phenylalanine (competitive)
   follows step 2

Genes (9): AtCM2, Strop_3818, tyrA, AtCM1, CM3, pheA, aroA, aroH, pheC
